A biosynthetic gene cluster
Organism: Amycolatopsis lurida (NCBI taxon 31959)
Biosynthetic class: NRPS, Type I
Locus: KJ364518.1
Annotation: completeness unknown, quality questionable.

Genes, in cluster order
AIE77051.1 (343 aa, + strand): VanH. predicted role: biosynthetic, additional; domains 2-Hacid_dh_C
AIE77052.1 (346 aa, + strand): VanA. predicted role: biosynthetic, additional; domains Dala_Dala_lig_N, ATP-grasp_3, Dala_Dala_lig_C, ATP-grasp
AIE77053.1 (202 aa, + strand): VanX. predicted role: resistance
AIE77054.1 (263 aa, + strand): StrR family transcriptional regulator
AIE77055.1 (283 aa, + strand): prephenate dehydrogenase
AIE77056.1 (620 aa, + strand): ABC-transporter. predicted role: transport
AIE77057.1 (2060 aa, + strand): peptide synthetase. predicted role: biosynthetic; domain order AMP-binding - PCP - Cglyc - AMP-binding - PCP - Epimerization - TIGR01720
AIE77058.1 (1049 aa, + strand): peptide synthetase module 3. predicted role: biosynthetic; domain order NRPS-COM_Nterm - Cglyc - AMP-binding - PCP
AIE77059.1 (3996 aa, + strand): peptide synthetase. predicted role: biosynthetic; domain order NRPS-COM_Nterm - Cglyc - AMP-binding - PCP - Epimerization - TIGR01720 - Cglyc - AMP-binding - PCP - Epimerization - TIGR01720 - Cglyc - AMP-binding - PCP
AIE77060.1 (1853 aa, + strand): peptide synthetase module 7. predicted role: biosynthetic; domain order NRPS-COM_Nterm - Cglyc - AMP-binding - PCP - X - Thioesterase
AIE77061.1 (69 aa, + strand): putative MbtH protein. predicted role: biosynthetic, additional
AIE77062.1 (391 aa, + strand): OxyA monooxygenase. predicted role: biosynthetic, additional; domains p450
AIE77063.1 (385 aa, + strand): p450 monooxygenase-like protein. predicted role: biosynthetic, additional; domains p450
AIE77064.1 (398 aa, + strand): p450 monooxygenase-like protein. predicted role: biosynthetic, additional; domains p450
AIE77065.1 (413 aa, + strand): p450 monooxygenase-like protein. predicted role: biosynthetic, additional; domains p450
AIE77066.1 (385 aa, + strand): glycosyltransferase. predicted role: biosynthetic, additional; domains Glyco_transf_28
AIE77067.1 (402 aa, + strand): glycosyltransferase. predicted role: biosynthetic, additional; domains MGT
AIE77068.1 (402 aa, + strand): glycosyltransferase. predicted role: biosynthetic, additional; domains Glyco_transf_28
AIE77069.1 (270 aa, + strand): methyltransferase. predicted role: biosynthetic, additional
AIE77070.1 (375 aa, + strand): glycosyltransferase. predicted role: biosynthetic, additional; domains Glyco_transf_28
AIE77071.1 (276 aa, + strand): hypothetical protein. predicted role: biosynthetic, additional; domains PIG-L
AIE77072.1 (575 aa, + strand): mannosyltransferase
AIE77073.1 (346 aa, + strand): methyltransferase. predicted role: biosynthetic, additional
AIE77074.1 (428 aa, - strand): phenylglycine amino transferase. predicted role: biosynthetic, additional; domain order Aminotran_1_2
AIE77075.1 (276 aa, + strand): alpha/beta hydrolase. predicted role: biosynthetic, additional; domains PF00561, Abhydrolase_6
AIE77076.1 (578 aa, + strand): peptide synthetase. predicted role: biosynthetic; domain order AMP-binding - PCP
AIE77077.1 (396 aa, + strand): p450 monooxygenase. predicted role: biosynthetic, additional; domains p450
AIE77078.1 (353 aa, + strand): 4-hydroxyphenylpyruvate dioxygenase
AIE77079.1 (356 aa, + strand): putative phenylglycolate oxidase
AIE77080.1 (469 aa, + strand): putative NDP-hexose 2,3-dehydratase
AIE77081.1 (321 aa, + strand): NAD-dependent epimerase dehydratase. predicted role: biosynthetic, additional; domains RmlD_sub_bind
AIE77082.1 (369 aa, + strand): putative C-3 aminotransferase. predicted role: biosynthetic, additional; domains DegT_DnrJ_EryC1
AIE77083.1 (205 aa, + strand): putative 3,5 epimerase. predicted role: biosynthetic, additional; domains dTDP_sugar_isom
AIE77084.1 (567 aa, + strand): mannosyltransferase
AIE77085.1 (366 aa, + strand): dihydroxyphenylacetic acid synthase-like protein. predicted role: biosynthetic; domains Chal_sti_synt_N, Chal_sti_synt_C
AIE77086.1 (220 aa, + strand): enoyl-CoA hydratase. domain order ECH
AIE77087.1 (405 aa, + strand): enoyl-CoA hydratase-like protein. predicted role: biosynthetic, additional; domain order ECH
AIE77088.1 (265 aa, + strand): enoyl-CoA hydratase-like protein. predicted role: biosynthetic, additional; domain order ECH
AIE77089.1 (360 aa, + strand): putative aldolase

Assembly line
Modules named Unk have no recorded position, so they may be out of order or listed twice.
Module Unk01 on AIE77057.1 (NRPS type1): adenylation selecting 4-hydroxyphenylglycine [Structure-based inference; Sequence-based prediction]
Module Unk02 on AIE77057.1 (NRPS type1): adenylation selecting R-beta-hydroxytyrosine [Structure-based inference; Sequence-based prediction]
Module Unk03 on AIE77058.1 (NRPS type1): adenylation selecting 3,5-dihydroxyphenylglycine [Structure-based inference; Sequence-based prediction]
Module Unk04 on AIE77059.1 (NRPS type1): adenylation selecting 4-hydroxyphenylglycine [Structure-based inference; Sequence-based prediction]
Module Unk05 on AIE77059.1 (NRPS type1): adenylation selecting 4-hydroxyphenylglycine [Structure-based inference; Sequence-based prediction]
Module Unk06 on AIE77059.1 (NRPS type1): adenylation selecting R-beta-hydroxytyrosine [Structure-based inference; Sequence-based prediction]
Module Unk07 on AIE77060.1 (NRPS type1): adenylation selecting 3,5-dihydroxyphenylglycine [Structure-based inference; Sequence-based prediction]
Module Unk08 on AIE77076.1 (NRPS type1): adenylation selecting tyrosine [Homology [PMID 25022591]]

References: PMID 25022591, doi:10.1128/aac.03512-14, doi:10.1128/aac.03349-14, doi:10.1039/c39790000906

This cluster makes Ristocetin A, Desmethyl ristocetin A, Ristocetin B, Desmethyl ristocetin B (MIBiG BGC0000418).

Compounds
Ristocetin A: also called Ristomycin A; C95H110N8O44, 2066.6616 Da; class Glycopeptide; moieties D-mannose, D-arabinose, D-glucose, β-hydroxytyrosine (β-Ht), 3,5-dihydroxyphenylglycine (Dpg), p-hydroxyphenylglycine (Hpg), L-rhamnose, L-ristosamine; SMILES C[C@H]1[C@@H]([C@@H](C[C@H](O1)O[C@H]2[C@H]3C(=O)N[C@@H](C4=CC(=CC(=C4C5=C(C=CC(=C5)[C@H](C(=O)N3)NC(=O)[C@H]6C7=CC(=C(C(=C7)OC8=CC=C2C=C8)O[C@H]9[C@@H]([C@H]([C@@H]([C@H](O9)COC1[C@@H]([C@@H]([C@H]([C@@H](O1)C)O)O)O)O)O)O[C@H]1[C@@H]([C@@H]([C@H]([C@@H](O1)CO)O)O)O[C@H]1[C@H]([C@@H]([C@@H](CO1)O)O)O)OC1=CC=C(C=C1)[C@H]([C@@H]1C(=O)N[C@@H](C2=CC(=C(C(=C2)O)C)OC2=C(C=CC(=C2)[C@H](C(=O)N1)N)O)C(=O)N6)O)O)O[C@H]1[C@H]([C@H]([C@@H]([C@H](O1)CO)O)O)O)O)C(=O)OC)N)O; structure evidence: NMR [doi:10.1128/aac.03512-14, doi:10.1128/aac.03349-14, doi:10.1039/c39790000906]; database ids pubchem:16131418, npatlas:NPA020115
Desmethyl ristocetin A: C94H108N8O44, 2052.6500 Da; class Glycopeptide; SMILES C[C@H]1[C@H](O)[C@H](N)C[C@@H](O[C@H]2[C@H]3C(N[C@H](C(O)=O)C4=CC(O)=CC(O[C@H]5[C@@H](O)[C@@H](O)[C@H](O)[C@@H](CO)O5)=C4C6=C(O)C=CC([C@@H](NC([C@H]7C8=CC(OC9=CC=C([C@@H](O)[C@@H]%10C(N[C@H](C(N7)=O)C%11=CC(OC%12=C(O)C=CC([C@@H](N)C(N%10)=O)=C%12)=C(C)C(O)=C%11)=O)C=C9)=C(O[C@H]%13[C@H](O[C@H]%14[C@H](O[C@H]%15[C@@H](O)[C@H](O)[C@H](O)CO%15)[C@H](O)[C@@H](O)[C@H](CO)O%14)[C@@H](O)[C@H](O)[C@@H](COC%16[C@H](O)[C@H](O)[C@@H](O)[C@H](C)O%16)O%13)C(OC%17=CC=C2C=C%17)=C8)=O)C(N3)=O)=C6)=O)O1; structure evidence: Mass spectrometry [PMID 25022591]
Ristocetin B: C84H92N8O35, 1772.5700 Da; class Glycopeptide; SMILES C[C@H]1[C@H](O)[C@H](N)C[C@@H](O[C@H]2[C@H]3C(N[C@H](C(OC)=O)C4=CC(O)=CC(O[C@H]5[C@@H](O)[C@@H](O)[C@H](O)[C@@H](CO)O5)=C4C6=C(O)C=CC([C@@H](NC([C@H]7C8=CC(OC9=CC=C([C@@H](O)[C@@H]%10C(N[C@H](C(N7)=O)C%11=CC(OC%12=C(O)C=CC([C@@H](N)C(N%10)=O)=C%12)=C(C)C(O)=C%11)=O)C=C9)=C(O[C@H]%13[C@H](O)[C@@H](O)[C@H](O)[C@@H](COC%14[C@H](O)[C@H](O)[C@@H](O)[C@H](C)O%14)O%13)C(OC%15=CC=C2C=C%15)=C8)=O)C(N3)=O)=C6)=O)O1; structure evidence: Mass spectrometry [PMID 25022591]; database ids pubchem:90478637
Desmethyl ristocetin B: C83H90N8O35, 1758.5500 Da; class Glycopeptide; SMILES C[C@H]1[C@H](O)[C@H](N)C[C@@H](O[C@H]2[C@H]3C(N[C@H](C(O)=O)C4=CC(O)=CC(O[C@H]5[C@@H](O)[C@@H](O)[C@H](O)[C@@H](CO)O5)=C4C6=C(O)C=CC([C@@H](NC([C@H]7C8=CC(OC9=CC=C([C@@H](O)[C@@H]%10C(N[C@H](C(N7)=O)C%11=CC(OC%12=C(O)C=CC([C@@H](N)C(N%10)=O)=C%12)=C(C)C(O)=C%11)=O)C=C9)=C(O[C@H]%13[C@H](O)[C@@H](O)[C@H](O)[C@@H](COC%14[C@H](O)[C@H](O)[C@@H](O)[C@H](C)O%14)O%13)C(OC%15=CC=C2C=C%15)=C8)=O)C(N3)=O)=C6)=O)O1; structure evidence: Mass spectrometry [PMID 25022591]